Cysteine
Canis lupus familiaris, Comparative Toxicogenomics Database, MeSH D003545

Effects on cell and tissue processes:
- Cysteine affects the reaction [Histamine results in decreased regulation of blood pressure], in Blood Vessels (PMID 44456)
